hsa-miR-541-5p
Homo sapiens, miRTarBase

Content: experimentally tested microRNA to target interactions; genes are those of the organism named

Repressed targets with strong evidence (2):
- CCND1 (cyclin D1): PAR-CLIP, luciferasereporterassay, westernblotting, qrt-pcr; PMID 31590696
- CDK6 (cyclin dependent kinase 6): HITS-CLIP, luciferasereporterassay, westernblotting, qrt-pcr; PMID 31590696

Weak evidence from HITS-CLIP, PMID 23313552 (4):
- USP15 (ubiquitin specific peptidase 15)
- TMEM248 (transmembrane protein 248)
- ZNF426 (zinc finger protein 426)
- VBP1 (VHL binding protein 1)

Weak evidence from HITS-CLIP, PMID 23824327 (4):
- JARID2 (jumonji and AT-rich interaction domain containing 2)
- TADA2A (transcriptional adaptor 2A)
- TTF2 (transcription termination factor 2)
- ULK2 (unc-51 like autophagy activating kinase 2)

Weak evidence from HITS-CLIP, PMID 24374217 (26):
- ACVR1B (activin A receptor type 1B)
- AKTIP (AKT interacting protein)
- ARHGEF7 (Rho guanine nucleotide exchange factor 7)
- DOT1L (DOT1 like histone lysine methyltransferase)
- G3BP2 (G3BP stress granule assembly factor 2)
- GRB2 (growth factor receptor bound protein 2)
- IPO13 (importin 13)
- ITCH (itchy E3 ubiquitin protein ligase)
- KCNA6 (potassium voltage-gated channel subfamily A member 6)
- MAN1A2 (mannosidase alpha class 1A member 2)
- MARS1 (methionyl-tRNA synthetase 1)
- MIB1 (MIB E3 ubiquitin protein ligase 1)
- MTRNR2L1 (MT-RNR2 like 1 (pseudogene))
- MTRNR2L6 (MT-RNR2 like 6 (pseudogene))
- MTRNR2L8 (MT-RNR2 like 8 (pseudogene))
- NFX1 (nuclear transcription factor, X-box binding 1)
- OGT (O-linked N-acetylglucosamine (GlcNAc) transferase)
- RABGAP1 (RAB GTPase activating protein 1)
- TGFBR3 (transforming growth factor beta receptor 3)
- TNKS2 (tankyrase 2)
- UNC13A (unc-13 homolog A)
- ZCRB1 (zinc finger CCHC-type and RNA binding motif containing 1)
- ZDHHC2 (zDHHC palmitoyltransferase 2)
- ZNF33A (zinc finger protein 33A)
- ZNF483 (zinc finger protein 483)
- ZNF91 (zinc finger protein 91)

Weak evidence from PAR-CLIP, PMID 20371350 (7):
- CRKL (CRK like proto-oncogene, adaptor protein)
- EXOSC2 (exosome component 2)
- LBR (lamin B receptor)
- MEX3A (mex-3 RNA binding family member A)
- RAB1A (RAB1A, member RAS oncogene family)
- UGT2B4 (UDP glucuronosyltransferase family 2 member B4)
- ZNF256 (zinc finger protein 256)

Weak evidence from PAR-CLIP, PMID 21572407 (10):
UBE3A, HDGFL3, PGAM4, GFPT1, CCND2, FKBP1A, CNOT6L, XIAP, TAOK1, NPR1

Weak evidence from PAR-CLIP, PMID 22012620 (11):
- ELOVL6 (ELOVL fatty acid elongase 6)
- FRK (fyn related Src family tyrosine kinase)
- TXK (TXK tyrosine kinase)
- CTNND1 (catenin delta 1)
- FBXO32 (F-box protein 32)
- LDHD (lactate dehydrogenase D)
- PTGDR (prostaglandin D2 receptor)
- ELAVL2 (ELAV like RNA binding protein 2)
- MMGT1 (membrane magnesium transporter 1)
- TMEM135 (transmembrane protein 135)
- MCMDC2 (minichromosome maintenance domain containing 2)

Weak evidence from PAR-CLIP, PMID 22100165 (2):
CELF1, MOCOS

Weak evidence from PAR-CLIP, PMID 22291592 (1):
- FKBP1C (FKBP prolyl isomerase family member 1C)

Weak evidence from PAR-CLIP, PMID 23446348 (5):
- IREB2 (iron responsive element binding protein 2)
- CFAP418 (cilia and flagella associated protein 418)
- DIPK2B (divergent protein kinase domain 2B)
- PRDM2 (PR/SET domain 2)
- PPIP5K2 (diphosphoinositol pentakisphosphate kinase 2)

Weak evidence from PAR-CLIP, PMID 23592263 (7):
- MIDEAS (mitotic deacetylase associated SANT domain protein)
- RAPGEF1 (Rap guanine nucleotide exchange factor 1)
- SETX (senataxin)
- TUBB2A (tubulin beta 2A class IIa)
- CERK (ceramide kinase)
- PDP2 (pyruvate dehydrogenase phosphatase catalytic subunit 2)
- CAPRIN2 (caprin family member 2)

Weak evidence from PAR-CLIP, PMID 24398324 (1):
- ACER2 (alkaline ceramidase 2)

Weak evidence from PAR-CLIP, PMID 26701625 (4):
- ZFAND3 (zinc finger AN1-type containing 3)
- ONECUT3 (one cut homeobox 3)
- SCGB2A2 (secretoglobin family 2A member 2)
- CTBP1 (C-terminal binding protein 1)

Weak evidence from PAR-CLIP, PMID 27292025 (1):
- STC2 (stanniocalcin 2)
